CHAD
Organism: Homo sapiens
Protein name: Chondroadherin

Receptors in cell-cell communication lists:
1. ITGA2 (Integrin alpha-2): listed by CellTalkDB, ConnectomeDB2025, EMBRACE (via LIANA), LRdb, NicheNet v1, NicheNet v2, OmniPath ligrecextra, Ramilowski 2015, connectomeDB2020, iTALK; secreted ligand; inferred from the human pair; literature supported; stimulation; PMID 9281592
2. ITGB1 (Integrin beta-1): listed by CellTalkDB, ConnectomeDB2025, EMBRACE (via LIANA), LRdb, NicheNet v1, NicheNet v2, OmniPath ligrecextra, Ramilowski 2015, connectomeDB2020, iTALK; secreted ligand; inferred from the human pair; literature supported; stimulation; PMID 9281592
3. ITGA2+ITGB1: listed by CellChatDB (via LIANA), CellChatDB v2, Cellinker (via LIANA), LIANA consensus, OmniPath ligrecextra; CHAD signalling; ecm-receptor; KEGG: hsa04512; PMID 9281592